GabR - Bacillales
Bacillales, RegPrecise 3

Biological process: Gamma-aminobutyrate utilization
Effector: Pyridoxal-5-phosphate; Gamma-aminobutyric acid
Regulator family: GntR/MocR
Regulator type: Transcription factor
Regulation mode: repressor (activator)
Genomes: Bacillus subtilis subsp. subtilis str. 168 (2 genes); Bacillus licheniformis DSM 13 (3 genes); Bacillus pumilus SAFR-032 (3 genes); Bacillus amyloliquefaciens FZB42 (2 genes)
Most common sites: TACCAT-(13)-TTGGTA-(10)-TACCAA

Regulated gene orthologs, most conserved first:
- gabT (Gamma-aminobutyrate:alpha-ketoglutarate aminotransferase (EC 2.6.1.19)): 4 of 4 genomes (BSU03900, BLi00474, BPUM_0362, RBAM_004150)
- gabD (Succinate-semialdehyde dehydrogenase [NADP+] (EC 1.2.1.16)): 4 of 4 genomes (BSU03910, BLi00476, BPUM_0364, RBAM_004160)
- gabP (Gamma-aminobutyrate permease): 2 of 4 genomes (BLi00475, BPUM_0363)
